Organism: Homo sapiens
Source: DisGeNet, disease

Members (17):
- APC, ATM, ATR, AXIN2, BRAF, CASP10, CDH1, ERBB2, ERBB3, FGFR2, IRF1, KLF6, MET, MUTYH, PIK3CA, POLE, UBR5

Category: Neoplasm of uncertain or unknown behavior of stomach